Reaction: 1-hexadecanoyl-sn-glycero-3-phospho-(1D-myo-inositol) [side 1] = 1-hexadecanoyl-sn-glycero-3-phospho-(1D-myo-inositol) [side 2]
Mass and charge balanced. Transport between compartments.
Compounds:
- 1-hexadecanoyl-sn-glycero-3-phospho-(1D-myo-inositol) (MNXM1104719; chebi:72833), C25H48O12P, charge -1, SMILES CCCCCCCCCCCCCCCC(=O)OC[C@@H](O)COP(=O)([O-])O[C@@H]1[C@H](O)[C@H](O)[C@@H](O)[C@H](O)[C@H]1O

The same reaction in each source database:
- BiGG: 1-Palmitoylglycerophosphoinositol [model boundary] = 1-Palmitoylglycerophosphoinositol [extracellular]
- BiGG: 1-Palmitoylglycerophosphoinositol [extracellular] = 1-Palmitoylglycerophosphoinositol [cytosol]

Names: Exchange of 1-Palmitoylglycerophosphoinositol; Transport of 1-Palmitoylglycerophosphoinositol

Source identifiers: BiGG EX_pailpalm_hs_e, BiGG PAILPALM_HSSECt
MetaNetX MNXR156958
